Kinetic measurements of one enzymatic reaction
Sulfolobus solfataricus: 2-Keto-3-deoxygluconate aldolase (EC 4.1.2.55), O54288. Source: An extremely thermostable aldolase from Sulfolobus solfataricus with specificity for non-phosphorylated substrates (PMID 10527934).
  forward direction; rate law Michaelis-Menten; recombinant; pH 6, 70 °C; Vmax 0.0003 ± 3.167e-05 katal g^-1, Km(L-Glyceraldehyde) 0.0071 ± 0.0006 M, concentration(Pyruvate) 0.05 M, concentration(L-Glyceraldehyde) 0 to 0.02 M

Reaction: Pyruvate + L-Glyceraldehyde <-> Unknown (SABIO-RK)